Activation, estrogen receptor alpha leads to precocious puberty via increased kisspeptin release
Adverse outcome pathway 639, AOP-Wiki. Short name: Activation, ERα leads to precocious puberty via increased kisspeptin

Abstract:
Estrogen receptor alpha (ERa) is a nuclear transcription factor involved in regulation of many physiological processes in mammals. Binding by estrogen induces the transcription of target genes. Here we focus on the role of ERa in the hypothalamus- pituitary-gonadal (HPG) axis involved in reproductive development and puberty through activation of kisspeptin. For an overview of the role of various hormones in initiating puberty, as well as some common disorders from disruption of hormone signalling in humans, see Howard (2021).
Kisspeptin is a key signalling neuropeptide hormone in mammals. Positive feedback for kisspeptin production is due to increased levels of estrogen binding to Estrogen Receptor Alpha (ERa) receptors in neurons from the anteroventral periventricular nucleus (AVPV) region of the hypothalamus, while negative feedback for kisspeptin hormone production is due to ERa receptor activation of the neurons from the arcuate nucleus (ARC) region of the hypothalamus (Uenoyama et al. 2021). Kisspeptin signalling is important for prompting hormone production for initiating the development of reproductive organs during puberty in females.
Increased kisspeptin results in increased hypothalamic-pituitary-gonadal hormone signaling by activating increased Gonadotropin-releasing hormone (GnRH) secretion, a peptide hormone produced by the hypothalamus (Hassanein et al. 2024). Increases in GnRH stimulates increased production of gonadotropins via a G-protein, phospholipase C activation, and mitogen-activated protein kinase (MAPK) pathway activation (Hassanein et al. 2024). Luteinizing hormone (LH) and Follicle-stimulating hormone (FSH) are gonadotropins of particular interest because of their roles in regulating gonadal steroid biosynthesis, and are released from the anterior pituitary gland (Howard 2021).
Production of estradiol (E2) by the ovaries has been well-established by the two-cell, two gonadotropin model of steroid biosynthesis (for review see Drummond 2006; Kimura et al. 2007; Palermo 2007; Beevors et al. 2024). Luteinizing hormone stimulates steroid production in theca cells, with follicle-stimulating hormone stimulates steroid production in granulosa cells. Estradiol is a key signalling estrogen hormone in the hypothalamic–pituitary-gonadal (HPG) axis cueing the initiation of development of reproductive organs and puberty in females.
Puberty occurs when reproductive organs mature and hormone levels are altered to transform an individual into capable of reproduction (for review see Laffan et al. 2018), which includes the estrus cycle in rodents (for review see Miller and Takahashi 2014; Swift et al. 2024). Precocious puberty occurs when stressors accelerate the process of sexual maturation, with associated physiological and hormone changes.
This AOP links ERa activation to prolonged estrus as one of the adverse outcomes observed in Endocrine Disruptor Screening Program (EDSP) protocol (US EPA 1998, 2011; OECD 2025).

Events in order:
1. Molecular initiating event: Activation, estrogen receptor alpha [molecular level]
2. Key event: Increased Kisspeptin levels in anteroventral periventricular nucleus (AVPV) [cellular level]
3. Key event: Increased, secretion of GnRH from hypothalamus [cellular level]
4. Key event: Increase, Gonadotropins concentration in plasma [cellular level]
5. Key event: Increased, estradiol (E2) production in ovaries [tissue level]
6. Key event: Plasma estradiol, increased [cellular level]
7. Adverse outcome: Precocious puberty [individual level]

Causal links:
- Activation, estrogen receptor alpha leads to Increased Kisspeptin levels in anteroventral periventricular nucleus (AVPV) (adjacent, evidence moderate)
- Increased Kisspeptin levels in anteroventral periventricular nucleus (AVPV) leads to Increased, secretion of GnRH from hypothalamus (adjacent, evidence high)
- Increased, secretion of GnRH from hypothalamus leads to Increase, Gonadotropins concentration in plasma (adjacent, evidence high)
- Increase, Gonadotropins concentration in plasma leads to Increased, estradiol (E2) production in ovaries (adjacent, evidence high)
- Increased, estradiol (E2) production in ovaries leads to Plasma estradiol, increased (adjacent, evidence high)
- Plasma estradiol, increased leads to Precocious puberty (adjacent, evidence high)

Taxa (evidence): Vertebrates (moderate)
Life stages: Juvenile (moderate), Adult, reproductively mature (moderate)
Sex: Female (high)

Background:
This AOP was part of an Environmental Protection Agency effort to develop AOPs that establish scientifically supported causal linkages between alternative endpoints measured using new approach methodologies (NAMs) and guideline apical endpoints measured in Tier 1 and Tier 2 test guidelines (U.S. EPA, 2025) employed by the Endocrine Disruptor Screening Program (EDSP). A series of key events that represent significant, measurable, milestones connecting molecular initiation to apical endpoints indicative of adversity were identified based on scientific review articles and empirical studies. Additionally, scientific evidence supporting the causal relationships between each pair of key events was assembled and evaluated. The present effort focused primarily on empirical studies with laboratory rodents and other mammals.

Development strategy:
The scope of the aforementioned EPA project was to develop AOP(s) relevant to apical endpoints observed in the test guidelines, based on mechanisms consistent with empirical studies. The literature used to support this AOP and its constituent pages began with the test guidelines and followed to primary, secondary, and/or tertiary works concerning the relevant underlying biology. KE and KER page creation and re-use was determined using Handbook principles where page re-use was preferred.

Regulatory relevance (Precocious puberty):
Precocious puberty is an adverse outcome monitored in Endocrine Disruptor Screening Program (EDSP) protocol (US EPA 1998, 2011; OECD 2025).

Overall assessment:
1. Support for Biological Plausibility of Key Event Relationships: Is there a mechanistic relationship between KEup and KEdown consistent with established biological knowledge?
Key Event Relationship (KER) | Level of Support Strong = Extensive understanding of the KER based on extensive previous documentation and broad acceptance. Moderate = Support of the relationship based on empirical studies, with some inference of receptor activation in laboratory mammals from in vitro studies.
Relationship 2665: Activation estrogen receptor alpha leads to increased AVPV kisspeptin | Moderate support. The relationship between activation of estrogen receptor alpha and increased AVPV kisspeptin release is broadly accepted and supported among humans and laboratory mammal data. Activation of estrogen receptor alpha is often studied in vitro, with activation of estrogen receptor alpha inferred in laboratory mammal studies when downstream effects are consistent with in vitro observations. Activation of estrogen receptor alpha can lead to either increase or decrease of AVPV kisspeptin release depending on the stressor and age at exposure. Broadly, stressor exposure can lead to increased AVPV kisspeptin release and subsequent increased hormone levels (Adachi et al. 2007; Clarkson et al. 2008; Tomikawa et al. 2012; Wang et al. 2014), accelerating the response to hormones in the expected direction from estrogen receptor alpha activation to increased AVPV kisspeptin release. Alternatively, neonatal developmental stressor exposure can disrupt the Hypothalamic-Pituitary-Gonadal axis, decreasing AVPV kisspeptin release and subsequently decreasing hormone levels (Bateman and Patisaul 2008; Homma et al. 2009; Navarro et al. 2009; Patisaul et al. 2009; Ichimura et al. 2015a; Ichimura et al. 2015b), dampening response to hormones.
Relationship 3714: Increased AVPV kisspeptin leads to increased GnRH | Strong support. The relationship between increased AVPV kisspeptin and increased GnRH release is broadly accepted and supported among humans and laboratory mammal data.
Relationship 3715: Increased GnRH leads to increased gonadotropins | Strong support. The relationship between increased GnRH release and increased gonadotropins is broadly accepted and supported among humans and laboratory mammal data (i.e., reflects canonical knowledge).
Relationship 3716: Increased gonadotropins leads to increased estradiol production in ovaries | Strong support. The relationship between increased gonadotropins and increased estradiol production in ovaries is broadly accepted and supported among humans and laboratory mammal data (i.e., reflects canonical knowledge).
Relationship 3717: Increased estradiol production in ovaries leads to increased plasma estradiol | Strong support. The relationship between increased estradiol production in ovaries and increased plasma estradiol is broadly accepted and supported among humans and laboratory mammal data (i.e., reflects canonical knowledge).
Relationship 3761: Increased plasma estradiol leads to precocious puberty | Strong support. The relationship between increased plasma estradiol and precocious puberty is broadly accepted and supported among humans and laboratory mammal data.
Overall | Moderate to Strong support. Extensive understanding of the relationships between events from empirical studies from humans and laboratory mammals, with some inference of estrogen receptor alpha activation from in vitro studies when performing laboratory mammal studies.

Domain of applicability:
Life Stage: Adult, reproductively mature and juveniles.
Sex: Applies to females.
Taxonomic: Primarily studied in humans and laboratory rodents. Plausible for most mammals due to conserved hormone pathways regulating hypothalamus-pituitary-gonadal axis processes. For vertebrates, kisspeptin and kisspeptin receptors are absent from birds; the relationship between estrogen and kisspeptin is also unclear for fish as perhaps compensatory rather than required (Sivalingam et al 2022). GnRH, gonadotropins, and estradiol production in ovaries are widespread among amphibians, reptiles, fish, birds, and mammals (Bondesson et al. 2015; Li et al. 2019; Duan and Allard 2020; Hollander-Cohen et al. 2021; Hanlon et al. 2022; Cruz-Cano et al. 2023). Persistent vaginal cornification primarily studied in laboratory rodents with an estrus cycle.

Essentiality of the key events:
2. Essentiality of Key Events: Are downstream KEs and/or the AO prevented if an upstream KE is blocked?
Key Event (KE) | Level of Support Strong = Direct evidence from specifically designed experimental studies illustrating essentiality and direct relationship between key events.
MIE 1065 Activation estrogen receptor alpha | Strong support. Activation of estrogen receptor alpha leads to increased AVPV kisspeptin. Evidence is available from estrogenic compound studies, toxicant studies and gene-knock out studies with in vitro human cell lines and intact laboratory mammals. Best evidence for essentiality for activation of estrogen receptor alpha is increase from baseline levels of kisspeptin by addition of estrogen compounds. Activation of estrogen receptor alpha can lead to either increase or decrease of AVPV kisspeptin release depending on the stressor and age at exposure.
KE 1985 Increased AVPV kisspeptin | Strong support. Increased AVPV kisspeptin leads to increased GnRH. Evidence is available from estrogenic compound studies, toxicant studies, gene-knock out studies, and ovariectomized animal studies. Best evidence for essentiality for increased AVPV kisspeptin is in stressor studies with observed decreased GnRH hormone levels, and restored GnRH levels from supplemental addition of kisspeptin.
KE 1047 Increased GnRH | Strong support. Increased GnRH leads to increased gonadotropins in plasma. Evidence is available from estrogen compound studies, toxicant studies, gene-knock out studies, diet studies and ovariectomized animal studies. Best evidence for essentiality for increased GnRH is in gene-knock out studies in GnRH-null animals failing to increase gonadotropin levels.
KE 2137 Increased Gonadotropins | Strong support. Increased gonadotropins lead to increased estradiol production in ovaries. Evidence is available from hormone addition studies and in vitro studies of ovarian follicles. Best evidence for essentiality for increased gonadotropins is from hormone replacement studies in which addition of LH and FSH are both required to increase the expression of enzymes in the ovary necessary for steroid biosynthesis, leading to increased estradiol levels.
KE 2402 Increased estradiol production in ovaries | Strong support. Increased estradiol production in ovaries leads to increased plasma estradiol. Evidence is available from hormone studies and toxicant studies. Best evidence for essentiality for increased estradiol production is from hormone addition studies in which enzymes in the ovary steroid biosynthesis pathway are increased, leading to increased estradiol levels in plasma. Increased plasma estradiol can also be caused by birth control pills or hormone replacement therapy.
KE 2294 Plasma estradiol, increased | Strong support. Increased plasma estradiol leads to precocious puberty. Evidence is available from hormone studies, diet studies, and toxicant studies. Best evidence for essentiality for increased plasma estradiol is from injection of estradiol compounds and resulting precocious puberty by date of vaginal opening and first estrus.
AO 2415 Precocious puberty | This is the final event of the AOP.
Overall | Strong support. Direct evidence from empirical studies from laboratory mammals and human cell lines for all key events.

Weight of evidence:
3. Empirical Support for Key Event Relationship: Does empirical evidence support that a change in KEup leads to an appropriate change in KEdown?
Key Event Relationship (KER) | Level of Support Strong = Experimental evidence from exposure to toxicant shows consistent change in both events across taxa and study conditions.
Relationship 2665: Activation estrogen receptor alpha leads to increased AVPV kisspeptin | Strong support. Activation of estrogen receptor alpha leads to increased AVPV kisspeptin. Evidence is available from estrogen compound studies, toxicant studies and gene-knock out studies. Activation of estrogen receptor alpha occurred earlier in the time-course of exposure than increased AVPV kisspeptin, and the concentrations that activated estrogen receptor alpha were equal to or lower than the concentrations that increased AVPV kisspeptin. Therefore, the data support a causal relationship. In some in vivo laboratory mammal studies, activation of estrogen receptor alpha is inferred by kisspeptin response from a stressor known to be an ERa agonist from in vitro studies.
Relationship 3714: Increased AVPV kisspeptin leads to increased GnRH | Strong support. Increased AVPV kisspeptin leads to increased GnRH. Evidence is available from estrogen compound studies, toxicant studies, gene-knock out studies, and ovariectomized animal studies. Increased AVPV kisspeptin occurred earlier in the time-course of exposure than increased GnRH, and the concentrations that increased AVPV kisspeptin were equal to or lower than the concentrations that increased GnRH. Therefore, the data support a causal relationship.
Relationship 3715: Increased GnRH leads to increased gonadotropins | Strong support. Increased GnRH leads to increased gonadotropins. Evidence is available from estrogen compound studies, toxicant studies, gene-knock out studies, diet studies and ovariectomized animal studies. Increased GnRH occurred earlier in the time-course of exposure than increased gonadotropins, and the concentrations that increased GnRH were equal to or lower than the concentrations that increased gonadotropins. Therefore, the data support a causal relationship.
Relationship 3716: Increased gonadotropins leads to increased estradiol production in ovaries | Strong support. Increased gonadotropins leads to increased estradiol production in ovaries. Evidence is available from hormone addition studies and in vitro studies of ovarian follicles. Increased gonadotropins occurred earlier in the time-course of exposure than increased estradiol production in ovaries, and the concentrations that increased gonadotropins were equal to or lower than the concentrations that increased estradiol production in ovaries. Therefore, the data support a causal relationship.
Relationship 3717: Increased estradiol production in ovaries leads to increased plasma estradiol | Strong support. Increased estradiol production in ovaries leads to increased plasma estradiol. Evidence is available from hormone studies and toxicant studies. Increased estradiol production in ovaries occurred earlier in the time-course of exposure than increased plasma estradiol, and the concentrations that increased estradiol production in ovaries were equal to or lower than the concentrations that increased plasma estradiol. Therefore, the data support a causal relationship.
Relationship 3761: Increased plasma estradiol leads to precocious puberty | Strong support. Increased plasma estradiol leads to precocious puberty. Evidence is available from hormone studies, diet studies, and toxicant studies. Increased plasma estradiol occurred earlier in the time-course of exposure than precocious puberty, and the concentrations that increased plasma estradiol were equal to or lower than the concentrations that led to precocious puberty. Therefore, the data support a causal relationship.
Overall | Strong support. Evidence from empirical studies shows consistent change in both events including frequent testing in laboratory mammals, with upstream events occurring earlier in the time-course of exposure and at equal or lower concentrations than downstream events, supporting causal relationships.

Known modulating factors:
Modulating Factor (MF) | Influence or Outcome | KER(s) involved
| |

References:
Adachi S, Yamada S, Takatsu Y, Matsui H, Kinoshita M, Takase K, Sugiura H, Ohtaki T, Matsumoto H, Uenoyama Y, Tsukamura H, Inoue K, Maeda K. 2007. Involvement of anteroventral periventricular metastin/kisspeptin neurons in estrogen positive feedback action on luteinizing hormone release in female rats. Journal of Reproduction and Development 53(2): 367-378.
Bateman HL, Patisaul HB. 2008. Disrupted female reproductive physiology following neonatal exposure to phytoestrogens or estrogen specific ligands is associated with decreased GnRH activation and kisspeptin fiber density in the hypothalamus. Neurotoxicology 29(6): 988-997.
Beevors LI, Sundar S, Foster PA. 2024. Steroid metabolism and hormonal dynamics in normal and malignant ovaries. Essays in Biochemistry 68(4): 491-507.
Bondesson M, Hao R, Lin CY, Williams C, Gustafsson JA. 2015. Estrogen receptor signaling during vertebrate development. Biochimica et Biophysica Acta 1849(2): 142-151.
Clarkson J, d’Anglemont de Tassigny X, Moreno AS, Colledge WH, Herbison AE. 2008. Kisspeptin–GPR54 signaling is essential for preovulatory gonadotropin-releasing hormone neuron activation and the luteinizing hormone surge. Journal of Neuroscience 28(35): 8691–8697.
Cruz-Cano NB, Sanchez-Rivera UA, Alvarez-Rodriguez C, Cardenas-Leon M, Martinez-Torres M. 2023. Sex steroid receptors in the ovarian follicles of the lizard Sceloporus torquatus. Zygote. 31(4): 386-392.
Drummond AE. 2006. The role of steroids in follicular growth. Reproductive Biology and Endocrinology 4:16.
Duan C, Allard J. 2020. Gonadotropin-releasing hormone neuron development in vertebrates. General and Comparative Endocrinology. 292: 113465.
Hanlon C, Ziezold CJ, Bedecarrats GY. 2022. The Diverse Roles of 17β-Estradiol in Non-Gonadal Tissues and Its Consequential Impact on Reproduction in Laying and Broiler Breeder Hens. Frontiers in Physiology 13: 942790.
Hassanein, E.M., Szelenyi, Z., Szenci, O. 2024. Gonadotropin-Releasing Hormone (GnRH) and Its Agonists in Bovine Reproduction I: Structure, Biosynthesis, Physiological Effects, and Its Role in Estrous Synchronization. Animals 14: 1473.
Hollander-Cohen L, Golan M, Levavi-Sivan B. 2021. Differential Regulation of Gonadotropins as Revealed by Transcriptomes of Distinct LH and FSH Cells of Fish Pituitary. International Journal of Molecular Sciences 22(12): 6478.
Homma T, Sakakibara M, Yamada S, Kinoshita M, Iwata K, Tomikawa J, Kanazawa T, Matsui H, Takatsu Y, Ohtaki T, Matsumoto H, Uenoyama Y, Maeda K, Tsukamura H. 2009. Significance of neonatal testicular sex steroids to defeminize anteroventral periventricular kisspeptin neurons and the GnRH/LH surge system in male rats. Biology of Reproduction 81(6): 1216-25.
Howard SR. 2021. Interpretation of reproductive hormones before, during and after the pubertal transition—identifying health and disordered puberty. Clinical Endocrinology 95: 702-715.
Ichimura R, Takahashi M, Morikawa T, Inoue K, Maeda J, Usuda K, Yokosuka M, Watanabe G, Yoshida M. 2015a. Prior attenuation of KiSS1/GPR54 signaling in the anteroventral periventricular nucleus is a trigger for the delayed effect induced by neonatal exposure to 17alpha-ethynylestradiol in female rats. Reproductive Toxicology 51: 145-156.
Ichimura R, Takahashi M, Morikawa T, Inoue K, Kuwata K, Usuda K, Yokosuka M, Watanabe G, Yoshida M. 2015b. The Critical Hormone-Sensitive Window for the Development of Delayed Effects Extends to 10 Days after Birth in Female Rats Postnatally Exposed to 17alpha-Ethynylestradiol. Biology of Reproduction 93(2): 32.
Kimura S, Matsumoto T, Matsuyama R, Shiina H, Sato T, Takeyama K, Kato S. 2007. Androgen receptor function in folliculogenesis and its clinical implication in premature ovarian failure. Trends in Endocrinology and Metabolism 18(5): 183-189.
Li M, Sun L, Wang D. 2019. Roles of estrogens in fish sexual plasticity and sex differentiation. General and Comparative Endocrinology 277: 9-16.
Miller, B.H. and Takahashi, J.S. 2014. Central circadian control of female reproductive function. Frontiers in Endocrinology 4(1): 195.
Laffan, S.B., Lorraine M. Posobiec, L.M., Jenny E. Uhl, J.E., and Vidal, J.D. 2018. Species Comparison of Postnatal Development of the Female Reproductive System. Birth Defects Research 110(3): 163-189.
Organisation for Economic Co-operation and Development. 2025. Test No. 443: Extended One-Generation Reproductive Toxicity Study, OECD Guidelines for the Testing of Chemicals, Section 4, OECD Publishing, Paris. https:// https://www.oecd.org/en/publications/test-no-443-extended-one-generation-reproductive-toxicity-study_9789264185371-en.html (retrieved 11 Dec 2025)
Navarro VM, Sánchez-Garrido MA, Castellano JM, Roa J, García-Galiano D, Pineda R, Aguilar E, Pinilla L, Tena-Sempere M. 2009. Persistent impairment of hypothalamic KiSS-1 system after exposures to estrogenic compounds at critical periods of brain sex differentiation. Endocrinology. 150(5): 2359-2367. Palermo R. 2007. Differential actions of FSH and LH during folliculogenesis. Reproductive BioMedicine Online 15(3): 326-337.
Patisaul HB, Todd KL, Mickens JA, Adewale HB. 2009. Impact of neonatal exposure to the ERalpha agonist PPT, bisphenol-A or phytoestrogens on hypothalamic kisspeptin fiber density in male and female rats. Neurotoxicology. 30(3): 350-357.
Sivalingam M, Ogawa S, Trudeau VL, Parhar IS. 2022. Conserved functions of hypothalamic kisspeptin in vertebrates. General and Comparative Endocrinology 317: 113973.
Swift, K.M., Gary, N.C., and Urbanczyk, P.J. 2024. On the basis of sex and sleep: the influence of the estrous cycle and sex on sleep-wake behavior. Frontiers in Neuroscience 18:1426189.
Tomikawa J, Uenoyama Y, Ozawa M, Fukanuma T, Takase K, Goto T, Abe H, Ieda N, Minabe S, Deura C, Inoue N, Sanbo M, Tomita K, Hirabayashi M, Tanaka S, Imamura T, Okamura H, Maeda K, Tsukamura H. 2012. Epigenetic regulation of Kiss1 gene expression mediating estrogen-positive feedback action in the mouse brain. Proceedings of the National Academy of Science 109(20): E1294-E1301.
U.S. Environmental Protection Agency. 1998. Health Effects Test Guidelines OPPTS 870.3800 Reproduction and Fertility Effects. https://ntp.niehs.nih.gov/sites/default/files/iccvam/suppdocs/feddocs/epa/epa_870_3800.pdf (retrieved 24 December 2025)
U.S. Environmental Protection Agency. 2025. EDSP Test Guidelines and Guidance Document. https://www.epa.gov/test-guidelines-pesticides-and-toxic-substances/edsp-test-guidelines-and-guidance-document (retrieved 25 July 2025).
U.S. Environmental Protection Agency. 2011. Pubertal Development and Thyroid Function in Intact Juvenile/Peripubertal Female Rats Assay OCSPP Guideline 890.1450 https://www.epa.gov/sites/default/files/2015-07/documents/final_890.1450_female_pubertal_assay_sep_8.24.11.pdf (retrieved 24 December 2025)
Uenoyama, Y., Inoue, N., Nakamura, S., and Tsukamura, H. Kisspeptin Neurons and Estrogen–Estrogen Receptor α Signaling: Unraveling the Mystery of Steroid Feedback System Regulating Mammalian Reproduction. 2021. International Journal of Molecular Sciences 22(17): 9229.
Wang X, Chang F, Bai Y, Chen F, Zhang J, Chen L. 2014. Bisphenol A enhances kisspeptin neurons in anteroventral periventricular nucleus of female mice. Journal of Endocrinology 28(35): 201-213.